Pathway: urea degradation
Organism: Proteus mirabilis (strain HI4320)

Class: Nitrogen metabolism

Sub-pathway: CO(2) and NH(3) from urea (urease route)
Step 1 of 1: Urease subunit gamma, gene ureA (PMI3683), UniProt P17088, EC 3.5.1.5
  urea + 2 H2O + H(+) = hydrogencarbonate + 2 NH4(+) [RHEA:20557] PMID:7559355, PMID:8500894
  Location: Cytoplasm
  Evidence for the pathway: by sequence model
Step 1 of 1: Urease subunit beta, gene ureB (PMI3684), UniProt P17087, EC 3.5.1.5
  urea + 2 H2O + H(+) = hydrogencarbonate + 2 NH4(+) [RHEA:20557] PMID:7559355, PMID:8500894
  Location: Cytoplasm
  Evidence for the pathway: by sequence model
Step 1 of 1: Urease subunit alpha, gene ureC (PMI3685), UniProt P17086, EC 3.5.1.5
  urea + 2 H2O + H(+) = hydrogencarbonate + 2 NH4(+) [RHEA:20557] PMID:7559355, PMID:8500894
  Cofactors: Ni cation
  Location: Cytoplasm
  Evidence for the pathway: by sequence model
